MNXR135433: R05619

Reaction: AH2 (MNXM1102421) + cyclohex-1-ene-1-carbonyl-CoA (MNXM3956) = A (MNXM35) + cyclohexane-1-carbonyl-CoA (MNXM5111)
Not balanced or not checked.
Compounds:
- AH2 (MNXM1102421; seedM:cpd11610)
- cyclohex-1-ene-1-carbonyl-CoA (MNXM3956; chebi:76270), C28H40N7O17P3S, charge -4, SMILES CC(C)(COP(=O)([O-])OP(=O)([O-])OC[C@H]1O[C@@H](N2C=NC3=C2N=CN=C3N)[C@H](O)[C@@H]1OP(=O)([O-])[O-])[C@@H](O)C(=O)NCCC(=O)NCCSC(=O)C1=CCCCC1
- A (MNXM35; chebi:13193), H4*, charge 0, SMILES [H][*]([H])([H])[H]
- cyclohexane-1-carbonyl-CoA (MNXM5111; chebi:76271), C28H42N7O17P3S, charge -4, SMILES CC(C)(COP(=O)([O-])OP(=O)([O-])OC[C@H]1O[C@@H](N2C=NC3=C2N=CN=C3N)[C@H](O)[C@@H]1OP(=O)([O-])[O-])[C@@H](O)C(=O)NCCC(=O)NCCSC(=O)C1CCCCC1
EC numbers: 1.3.-.-

The same reaction in each source database:
- ModelSEED rxn06944 (R05619): Cyclohexane-1-carboxyl-CoA + A = Cyclohex-1-ene-1-carboxyl-CoA + AH2
